MNXR144447: phosphoglycerate kinase

Reaction: Glyceric acid 1,3-biphosphate + dADP = 4 H(+) + dATP + (2R)-3-phosphoglycerate
Mass and charge balanced.
Compounds:
- Glyceric acid 1,3-biphosphate (MNXM1364465; chebi:89363), C3H8O10P2, charge 0, SMILES O=C(OP(=O)(O)O)C(O)COP(=O)(O)O
- dADP (MNXM735047; chebi:57667), C10H12N5O9P2, charge -3, SMILES NC1=NC=NC2=C1N=CN2[C@H]1C[C@H](O)[C@@H](COP(=O)([O-])OP(=O)([O-])[O-])O1
- H(+) (MNXM1; mnx:PROTON), H, charge 1, SMILES [H+]
- dATP (MNXM286; chebi:61404), C10H12N5O12P3, charge -4, SMILES NC1=NC=NC2=C1N=CN2[C@H]1C[C@H](O)[C@@H](COP(=O)([O-])OP(=O)([O-])OP(=O)([O-])[O-])O1
- (2R)-3-phosphoglycerate (MNXM727604; chebi:58272), C3H4O7P, charge -3, SMILES O=C([O-])[C@H](O)COP(=O)([O-])[O-]
EC numbers: 2.7.2.3 (phosphoglycerate kinase)

The same reaction in each source database:
- SABIO-RK 7159: Glycerate 1,3-bisphosphate + dADP = Glycerate 3-phosphate + dATP
